EC 3.4.21.78: granzyme A

Other names: cytotoxic T-lymphocyte proteinase 1
Class: Hydrolases (EC 3.-.-.-) > Acting on peptide bonds (peptidases) (EC 3.4.-.-) > Serine endopeptidases (EC 3.4.21.-)
Reaction catalysed:
- Hydrolysis of proteins, including fibronectin, type IV collagen and nucleolin. Preferential cleavage: -Arg-|-Xaa-, -Lys-|-Xaa- >> -Phe-|-Xaa- in small molecule substrates
Comments:
- From cytotoxic T lymphocyte granules.
- The human enzyme does not cleave Phe-|-Xaa.
- Belongs to peptidase family S1.

Swiss-Prot proteins (3 in 3 organisms):
- Bos taurus (Bovine): GZMA (Q7YRZ7)
- Homo sapiens (Human): GZMA (P12544)
- Mus musculus (Mouse): Gzma (P11032)
